# ASAH1-NR5A1 complex

Organism: Homo sapiens
Source: CORUM
Cell line: H295R cells
Purification: coimmunoprecipitation; pull down
Reference: PMID 22927646

The ability of the ASAH1 (acid ceramidase) to repress SF-1 (Steroidogenic Factor 1)-dependent gene transcription in H295R human adrenocortical cells requires a direct interaction with the receptor.

Subunits (2):
- NR5A1 (nuclear receptor subfamily 5 group A member 1): Steroidogenic factor 1
- ASAH1 (N-acylsphingosine amidohydrolase 1): Acid ceramidase

Synonyms: Acid ceramidase-SF1 complex
Functions: transcription coactivator activity; nuclear receptor activity
